1-20:0-2-18:3-phosphatidylserine (cpd25235) in ModelSEED biochemistry

formula C44H79NO10P, charge -1, mass 813.0; SMILES CC/C=C\C/C=C\C/C=C\CCCCCCCC(=O)O[C@H](COC(=O)CCCCCCCCCCCCCCCCCCC)COP(=O)([O-])OC[C@H]([NH3+])C(=O)[O-]; InChIKey YADPLOXKGSZJMY-BGFRNLFWSA-M

Synonyms: 1-eicosanoyl-2-(9Z,12Z,15Z-octadecatrienoyl)-sn-glycero-3-phosphoserine; 1-icosanoyl-2-(9Z,12Z,15Z-octadecatrienoyl)-sn-glycero-3-phosphoserine; 20:0-18:3-PS; phosphatidyl-L-serine (1-20:0-2-18:3)

MetaCyc CPD-8398

Formed in:
- H2O [inside] + ATP [inside] + 1-20:0-2-18:3-phosphatidylserine [inside] => ADP [inside] + Phosphate [inside] + H+ [inside] + 1-20:0-2-18:3-phosphatidylserine [outside] (rxn18326, EC 3.6.3.1)
- L-Serine + 1-20:0-2-18:3-phosphatidylethanolamine <=> Aminoethanol + 1-20:0-2-18:3-phosphatidylserine (rxn23688, EC 2.7.8.29)
Consumed in:
- H+ + 1-20:0-2-18:3-phosphatidylserine => CO2 + 1-20:0-2-18:3-phosphatidylethanolamine (rxn36971, EC 4.1.1.65)